Data on one enzyme class from the literature (BRENDA) (part 2 of 3)
Reaction: ATP + H2O = ADP + phosphate

Martin, H.G.; Henley, J.M.; Meyer, G. Novel putative targets of N-ethylmaleimide sensitive fusion protein (NSF) and alpha/beta soluble NSF attachment proteins (SNAPs) include the Pak-binding nucleotide exchange factor betaPIX (2006), J. Cell. Biochem., 99, 1203-1215.
Organisms: Rattus norvegicus
Natural substrates and products: ATP + H2O -> ADP + phosphate (the enzyme plays a crucial role in the fusion of vesicles with target membranes. NSF-SNAP complexes may be involved in the disassembly of coiled-coil-mediated interactions underlying not only SNARE complexes but also other forms of stable oligomers, and the C-terminal membrane anchoring of NSF-SNAP targets may be mechanistically involved in the dissociation process)

Morrell, C.N.; Matsushita, K.; Lowenstein, C.J. A novel inhibitor of N-ethylmaleimide-sensitive factor decreases leukocyte trafficking and peritonitis (2005), J. Pharmacol. Exp. Ther., 314, 155-161.
Organisms: Mus musculus
Natural substrates and products: ATP + H2O -> ADP + phosphate (NSF is a critical regulator of leukocyte trafficking in vivo)
Substrates and products: ATP + H2O -> ADP + phosphate
Inhibitors (-): TAT-NSF700

Yamanaka, K.; Okubo, Y.; Suzaki, T.; Ogura, T. Analysis of the two p97/VCP/Cdc48p proteins of Caenorhabditis elegans and their suppression of polyglutamine-induced protein aggregation (2004), J. Struct. Biol., 146, 242-250.
Organisms: Caenorhabditis elegans
Natural substrates and products: ATP + H2O -> ADP + phosphate (the VCP/Cdc48p homologues C41C4.8 and C06A1.1, AAA chaperones, may play a protective role in polyglutamine aggregation)
Source tissue: body wall muscle

Steinberg, J.P.; Huganir, R.L.; Linden, D.J. N-ethylmaleimide-sensitive factor is required for the synaptic incorporation and removal of AMPA receptors during cerebellar long-term depression (2004), Proc. Natl. Acad. Sci. USA, 101, 18212-18216.
Organisms: Mus musculus
Natural substrates and products: ATP + H2O -> ADP + phosphate (N-ethylmaleimide-sensitive factor is required for the synaptic incorporation and removal of 2-amino-3-hydroxy-5-methyl-4-isoxazolepropionic acid receptors during cerebellar long-term depression)
Substrates and products: ATP + H2O -> ADP + phosphate

Platta, H.W.; Debelyy, M.O.; El Magraoui, F.; Erdmann, R. The AAA peroxins Pex1p and Pex6p function as dislocases for the ubiquitinated peroxisomal import receptor Pex5p (2008), Biochem. Soc. Trans., 36, 99-104.
Organisms: Homo sapiens
Substrates and products: ATP + H2O -> ADP + phosphate
Localisation: cytosol; peroxisomal membrane

Beuron, F.; Dreveny, I.; Yuan, X.; Pye, V.E.; McKeown, C.; Briggs, L.C.; Cliff, M.J.; Kaneko, Y.; Wallis, R.; Isaacson, R.L.; Ladbury, J.E.; Matthews, S.J.; Kondo, H.; Zhang, X.; Freemont, P.S. Conformational changes in the AAA ATPase p97-p47 adaptor complex (2006), EMBO J., 25, 1967-1976.
Organisms: Rattus norvegicus
Natural substrates and products: ATP + H2O => ADP + phosphate
Subunits: homohexamer
Molecular weight: 89000 Da

Jung, C.H.; Yang, Y.S.; Kim, J.S.; Shin, J.I.; Jin, Y.S.; Shin, J.Y.; Lee, J.H.; Chung, K.M.; Hwang, J.S.; Oh, J.M.; Shin, Y.K.; Kweon, D.H. A search for synthetic peptides that inhibit soluble N-ethylmaleimide sensitive-factor attachment receptor-mediated membrane fusion (2008), FEBS J., 275, 3051-3063.
Organisms: Rattus norvegicus
Natural substrates and products: ATP + H2O => ADP + phosphate
Source tissue: PC-12 cell

Zhao, C.; Slevin, J.T.; Whiteheart, S.W. Cellular functions of NSF: not just SNAPs and SNAREs (2007), FEBS Lett., 581, 2140-2149.
Organisms: Drosophila melanogaster, Mammalia, Rattus norvegicus, Saccharomyces cerevisiae
Natural substrates and products: ATP + H2O => ADP + phosphate [Drosophila melanogaster, Mammalia, Rattus norvegicus, Saccharomyces cerevisiae]
Metals and ions: Mg2+ [Drosophila melanogaster, Mammalia, Rattus norvegicus, Saccharomyces cerevisiae]
Localisation: Golgi membrane (NSF requires a peripheral membrane protein to bind Golgi membranes) [Drosophila melanogaster, Mammalia, Rattus norvegicus, Saccharomyces cerevisiae]; synaptosome [Rattus norvegicus]
Source tissue: brain [Rattus norvegicus]; central nervous system [Drosophila melanogaster]
Post-translational modification: phosphoprotein [Rattus norvegicus]
Variants: E329Q (hydrolysis mutant) [Saccharomyces cerevisiae]; E350Q (hydrolysis mutant) [Saccharomyces cerevisiae]; G282E (mutant protein has no ATPase activity) [Mammalia]; K266A (ATP-binding mutant) [Saccharomyces cerevisiae]
Subunits: homohexamer [Drosophila melanogaster, Mammalia, Rattus norvegicus, Saccharomyces cerevisiae]

Liu, Y.; Cheng, K.; Gong, K.; Fu, A.K.; Ip, N.Y. Pctaire1 phosphorylates N-ethylmaleimide-sensitive fusion protein: implications in the regulation of its hexamerization and exocytosis (2006), J. Biol. Chem., 281, 9852-9858.
Organisms: Mus musculus, Rattus norvegicus
Natural substrates and products: ATP + H2O => ADP + phosphate [Mus musculus, Rattus norvegicus]
Inhibitors (-): phosphorylation by Pctaire1 attenuates the hexamerization of NSF [Mus musculus, Rattus norvegicus]
Localisation: cytosol [Mus musculus, Rattus norvegicus]; membrane (NSF requires a peripheral membrane protein to bind membranes) [Mus musculus, Rattus norvegicus]
Source tissue: brain [Rattus norvegicus]; nervous system [Rattus norvegicus]; PC-12 cell [Rattus norvegicus]
Post-translational modification: phosphoprotein (phosphorylated by Pctaire1 on serine 569) [Mus musculus, Rattus norvegicus]
Variants: S569A (mutation of serine 569 to alanine abolishs the phosphorylation of D2 domain by active Pctaire1) [Mus musculus, Rattus norvegicus]
Subunits: homohexamer [Mus musculus, Rattus norvegicus]
Cloning: full-length, partial cDNA fragments and point mutations of mouse NSF are amplified by PCR and subcloned into different expression vectors including pGEX-6P-2, pETH-32, pcDNA3-His6, and pcDNA3-3HA [Mus musculus]
Purification: protein extracts from cells and brain tissues are prepared [Rattus norvegicus]; recombinant NSF is purified by nickel-nitrilotriacetic acid-agarose affinity chromatography [Mus musculus]

Oh, E.; Heise, C.J.; English, J.M.; Cobb, M.H.; Thurmond, D.C. WNK1 is a novel regulator of Munc18c-syntaxin 4 complex formation in soluble NSF attachment protein receptor (SNARE)-mediated vesicle exocytosis (2007), J. Biol. Chem., 282, 32613-32622.
Organisms: Mus musculus
Natural substrates and products: ATP + H2O => ADP + phosphate
Source tissue: MIN-6 cell (MIN-6 beta cell)

Hanley, J.G. NSF binds calcium to regulate its interaction with AMPA receptor subunit GluR2 (2007), J. Neurochem., 101, 1644-1650.
Organisms: Mammalia
Natural substrates and products: ATP + H2O => ADP + phosphate
Metals and ions: Ca2+ (NSF is a Ca2+-binding protein, GluR2-NSF interactions are inhibited by the presence of 15 micromol/l Ca2+)
Localisation: synapse
Variants: D100A (mutant to study the Ca2+ sensitivity of the interaction between NSF and the glutamate receptor subunit 2 of AMPAR); D142A (mutant to study the Ca2+ sensitivity of the interaction between NSF and the glutamate receptor subunit 2 of AMPAR); E153A (mutant to study the Ca2+ sensitivity of the interaction between NSF and the glutamate receptor subunit 2 of AMPAR)
Cloning: His6-NSF for expression in Escherichia coli BL21 cells

Pye, V.E.; Dreveny, I.; Briggs, L.C.; Sands, C.; Beuron, F.; Zhang, X.; Freemont, P.S. Going through the motions: The ATPase cycle of p97 (2006), J. Struct. Biol., 156, 12-28.
Organisms: Arabidopsis thaliana, Archaea, Drosophila melanogaster, protozoa, Saccharomyces cerevisiae
Natural substrates and products: ATP + H2O => ADP + phosphate [Drosophila melanogaster, Saccharomyces cerevisiae, Arabidopsis thaliana, Archaea, protozoa]
Metals and ions: Mg2+ [Drosophila melanogaster, Saccharomyces cerevisiae, Arabidopsis thaliana, Archaea, protozoa]
Activators (+): activity is dependent upon hexamerisation [Drosophila melanogaster, Saccharomyces cerevisiae, Arabidopsis thaliana, Archaea, protozoa]
Subunits: hexamer [Drosophila melanogaster, Saccharomyces cerevisiae, Arabidopsis thaliana, Archaea, protozoa]
Application: medicine (dysfunction of p97 has serious pathological consequences and has been implicated in a variety of cancers and neurodegenerative deseases) [Drosophila melanogaster, Saccharomyces cerevisiae, Arabidopsis thaliana, Archaea, protozoa]

Cui, S.Y.; Xu, W.H. Molecular characterization and functional distribution of N-ethylmaleimide-sensitive factor in Helicoverpa armigera (2006), Peptides, 27, 1226-1234.
Organisms: Helicoverpa armigera
Natural substrates and products: ATP + H2O => ADP + phosphate
Source tissue: larva (larval brain)
Molecular weight: 28000 Da (NSF D1 ATPase domain, determined by SDS-PAGE)
Cloning: cDNA containing the NSF D1 ATPase domain is inserted into the pET28a vector for expression in Escherichia coli BL21 cells
Purification: recombinant protein is purified using a NTA-Ni2+-agarose cartridge

Haas, T.J.; Sliwinski, M.K.; Martinez, D.E.; Preuss, M.; Ebine, K.; Ueda, T.; Nielsen, E.; Odorizzi, G.; Otegui, M.S. The Arabidopsis AAA ATPase SKD1 is involved in multivesicular endosome function and interacts with its positive regulator lyst-interacting protein5 (2007), Plant Cell, 19, 1295-1312.
Organisms: Arabidopsis thaliana
Natural substrates and products: ATP + H2O => ADP + phosphate
Activators (+): LIP5
Localisation: cytoplasm; endosome (multivesicular endosome); multivesicular body
Source tissue: flower; leaf; root; seed
Variants: E232Q (ATPase-deficient mutant)
Molecular weight: 48500 Da (predicted molecular mass); 50000 Da (recombinant protein, determined by SDS-PAGE and immunoblot analysis)
pH optimum: 7.4 (ATPase activity assay)
Temperature optimum: 21 °C (ATPase activity assay)
Cloning: SKD1 and GFP5 PCR-amplified fragments are cloned in pBSII KS+ and subsequently subcloned into pMZ215S, and in the binary vectors pCambia 1300 and pbinSRNACatN

Briggs, L.C.; Baldwin, G.S.; Miyata, N.; Kondo, H.; Zhang, X.; Freemont, P.S. Analysis of nucleotide binding to p97 reveals the properties of a tandem AAA hexameric ATPase (2008), J. Biol. Chem., 283, 13745-13752.
Organisms: Rattus norvegicus
Substrates and products: ATP + H2O -> ADP + phosphate
Variants: K251A (the p97 mutant carrying mutations in the D2 domain shows little ATPase activity when compared with wild type enzyme); K251A (the Walker A mutation to the D1 domain alone shows a moderate decrease in ATPase activity, has reduced affinity for nucleotide in the D1 domain and so contains little prebound ADP); K524A (the p97 mutant carrying mutations in the D2 domain shows little ATPase activity when compared with wild type enzyme); R359A (the p97 mutant carrying mutations in the D2 domain shows little ATPase activity when compared with wild type enzyme); R635A (the p97 mutant carrying mutations in the D2 domain shows little ATPase activity when compared with wild type enzyme)
Subunits: homohexamer (x-ray crystallography)
Cloning: expressed in Escherichia coli Rosetta 2 (DE3) cells
Purification: HiTrap Ni2+-chelating column chromatography

Fisher, E.A.; Lapierre, L.R.; Junkins, R.D.; McLeod, R.S. The AAA-ATPase p97 facilitates degradation of apolipoprotein B by the ubiquitin-proteasome pathway (2008), J. Lipid Res., 49, 2149-2160.
Organisms: Homo sapiens
Substrates and products: ATP + H2O -> ADP + phosphate
Localisation: cytosol
Source tissue: Hep-G2 cell
Molecular weight: 97000 Da (monomer form of p97, SDS-PAGE); 300000 Da (high-molecular weight form of p97, SDS-PAGE)

Hartmann, C.; Chami, M.; Zachariae, U.; de Groot, B.L.; Engel, A.; Gruetter, M.G. Vacuolar protein sorting: two different functional states of the AAA-ATPase Vps4p (2008), J. Mol. Biol., 377, 352-363.
Organisms: Saccharomyces cerevisiae
Substrates and products: ATP + H2O -> ADP + phosphate
Variants: Q216A (monomeric mutant form)
Subunits: dimer (Vps4p dimers form two distinct heptameric rings and accommodate AAA cassettes in a head-to-head fashion, X-ray crystallography)
Crystal structure: sitting drop vapour diffusion method, at 19°C against a reservoir containing 0.1 M MES buffer (pH 5.9-6.5) and 0.8-1.9 M MgSO4
Cloning: expressed in Escherichia coli BL21(DE3) cells
Purification: Ni-chelating column chromatography and Superdex gel filtration

Yu, Z.; Gonciarz, M.D.; Sundquist, W.I.; Hill, C.P.; Jensen, G.J. Cryo-EM structure of dodecameric Vps4p and its 2:1 complex with Vta1p (2008), J. Mol. Biol., 377, 364-377.
Organisms: Saccharomyces cerevisiae
Cofactors: Vps4 and its cofactor Vta1p/LIP5 function in membrane remodeling events that accompany cytokinesis, multivesicular body biogenesis, and retrovirus budding
Subunits: dodecamer
Crystal structure: Vps4p complexes with and without their MIT N-terminal domains and Vta1p cofactors, hanging drop vapour diffusion method, using
Cloning: expressed in Escherichia coli BL21 cells
Purification: Ni2+ Sepharose column chromatography, Q-Sepharose column chromatography, and Superdex 200 gel filtration

Inoue, M.; Kamikubo, H.; Kataoka, M.; Kato, R.; Yoshimori, T.; Wakatsuki, S.; Kawasaki, M. Nucleotide-dependent conformational changes and assembly of the AAA ATPase SKD1/VPS4B (2008), Traffic, 9, 2180-2189.
Organisms: Mus musculus
Substrates and products: ATP + H2O -> ADP + phosphate
Subunits: addition of ATP but not ADP increases the oligomerized population of SKD1
Molecular weight: 39000 Da (apo-form, Guinier analysis); 50000 Da (ADP-bound form, Guinier analysis); 148000 Da (ATP-bound form, Guinier analysis)
Crystal structure: hanging drop vapour diffusion method, using 5% (w/v) polyethylene glycol 3350 and 100 mM MES (pH 6.0)
Cloning: expressed in Escherichia coli BL21(DE3) pLysE cells
Purification: Ni-NTA column chromatography, DEAE Sepharose column chromatography, and Superdex 75 gel filtration

Naydenov, N.G.; Harris, G.; Brown, B.; Schaefer, K.L.; Das, S.K.; Fisher, P.B.; Ivanov, A.I. Loss of soluble N-ethylmaleimide-sensitive factor attachment protein alpha (alphaSNAP) induces epithelial cell apoptosis via down-regulation of Bcl-2 expression and disruption of the Golgi (2012), J. Biol. Chem., 287, 5928-5941.
Organisms: Homo sapiens
Function: malfunction (inhibition of p97, but not NSF ATPase can be associated with ER/Golgi disruption and apoptosis in alphaSNAP-depleted epithelial cells. AlphaSNAP knockdown does not affect p97 expression, it perturbes a balance between key p97-binding partners. Specifically, expression of syntaxins 5 and 18 are significantly decreased)

Chang, L.F.; Chen, S.; Liu, C.C.; Pan, X.; Jiang, J.; Bai, X.C.; Xie, X.; Wang, H.W.; Sui, S.F. Structural characterization of full-length NSF and 20S particles (2012), Nat. Struct. Mol. Biol., 19, 268-275.
Organisms: Cricetinae
Subunits: hexamer (3D structures of NSF in its functional cycle are reconstructed: NSF in the ATP state, which is capable of binding substrates, the 20S particle, consisting of the NSF hexamer, three alpha-SNAPs and the SNARE complex and NSF in the ADP state. These structures reveal that the two AAA+ domains of NSF, D1 and D2, are in a parallel arrangement in the full-length NSF hexamer, similarly to p97, as shown in its full-length hexamer crystal structures)

Hill, C.P.; Babst, M. Structure and function of the membrane deformation AAA ATPase Vps4 (2012), Biochim. Biophys. Acta, 1823, 172-181.
Organisms: Saccharomyces cerevisiae
Reaction and mechanism: ATP + H2O = ADP + phosphate (Vps4 disassembles the ESCRT-III protein polymer, thereby changing the morphology of the underlying membrane)
Natural substrates and products: ATP + H2O -> ADP + phosphate (Vps4 disassembles the ESCRT-III protein polymer, thereby changing the morphology of the underlying membrane. The disassembly reaction causes the ESCRT-III subunits to regain the monomeric conformational state, which is the high-energy state that is poised to reassemble again into the ESCRT-III oligomer for subsequent rounds of membrane scission. When assembled, Vps4 progresses through many ATP hydrolysis cycles without dissociation)
Substrates and products: ATP + H2O -> ADP + phosphate (Vps4 disassembles the ESCRT-III protein polymer, thereby changing the morphology of the underlying membrane)
Activators (+): Ist1, Did2, Vta1 and Vps60 function as a regulatory system that ensures proper recruitment and assembly of ATPase Vps4 on the ESCRT-III protein complex. Directly or indirectly these factors affect ATPase activity of Vps4, suggesting that they also regulate the Vps4 ESCRT-III disassembly activity
kcat: 0.85 s-1 for ATP (higher order oligomer of the enzyme, pH and temperature not specified in the publication)
Function: physiological function (Vps4 functions together with the protein complex ESCRT-III in membrane fission)
Variants: E233Q (a mutant protein with very low ATPase activity. In the presence of ADP recombinant mutant enzyme forms dimers. In contrast, the addition of ATP results in the formation of a large complex with at least ten subunits)
Subunits: Vps4 exhibits a dynamic structure that is regulated by the nucleotide-binding state. Oligomerization of the enzyme occurs at protein concentrations above 0.0005 mM in vitro whereas the concentration of Vps4 in vivo is 0.0002 mM. In the cytoplasm the enzyme is dimeric and exhibits no ATPase activity. It is recruited to membrane-associated ESCRT-III where it oligomerizes into the active enzyme

Monroe, N.; Han, H.; M.D., Gonciarz; Eckert, D.M.; Karren, M.A.; Whitby, F.G.; Sundquist, W.I.; Hill, C.P. The oligomeric state of the active Vps4 AAA ATPase (2013), J. Mol. Biol., 426, 510-525.
Organisms: Saccharolobus solfataricus, Saccharolobus solfataricus P2, Saccharomyces cerevisiae
Activators (+): Vta1p [Saccharomyces cerevisiae, Saccharolobus solfataricus]
Function: physiological function (the enzyme provides energy for the ESCRT (endosomal sorting complexes required for transport) pathway) [Saccharolobus solfataricus]
Subunits: dimer (2 * 42248, calculated from sequence, the enzyme rapidly interconverts between multiple oligomeric states, it interconverts between dimers and hexamers in the presence of adenosine nucleotides) [Saccharolobus solfataricus]; dimer (the enzyme interconverts between dimers and hexamers in the presence of adenosine nucleotides) [Saccharomyces cerevisiae]; hexamer (6 * 42248, calculated from sequence, the enzyme rapidly interconverts between multiple oligomeric states, it interconverts between dimers and hexamers in the presence of adenosine nucleotides) [Saccharolobus solfataricus]; hexamer (the enzyme interconverts between dimers and hexamers in the presence of adenosine nucleotides) [Saccharomyces cerevisiae]
Molecular weight: 42248 Da (2 * 42248, calculated from sequence, the enzyme rapidly interconverts between multiple oligomeric states, it interconverts between dimers and hexamers in the presence of adenosine nucleotides) [Saccharolobus solfataricus]; 42248 Da (6 * 42248, calculated from sequence, the enzyme rapidly interconverts between multiple oligomeric states, it interconverts between dimers and hexamers in the presence of adenosine nucleotides) [Saccharolobus solfataricus]; 245000 Da (gel filtration) [Saccharomyces cerevisiae]
Crystal structure: sitting-drop vapor diffusion at 20°C [Saccharolobus solfataricus]
Cloning: expression in Escherichia coli [Saccharomyces cerevisiae, Saccharolobus solfataricus]

Legent, K.; Liu, H.H.; Treisman, J.E. Drosophila Vps4 promotes epidermal growth factor receptor signaling independently of its role in receptor degradation (2015), Development, 142, 1480-1491.
Organisms: Drosophila melanogaster
Natural substrates and products: ATP + H2O -> ADP + phosphate
Metals and ions: Mg2+ (required)
Function: evolution (enzyme vacuolar protein sorting 4, Vps4, belongs to the AAA ATPases. Vps4 forms a hexameric complex that disassembles ESCRT-III, allowing recycling of its components, and also plays an active role in scission of the vesicle neck. Vps4 is required for epidermal growth factor receptor signaling even in the absence of Shibire, the Dynamin that internalizes epidermal growth factor receptor from the plasma membrane. In ovarian follicle cells, in contrast, Vps4 does not affect epidermal growth factor receptor signaling, although it is still essential for receptor degradation, Vps4 is not required for EGFR or Notch signaling in follicle cells. Enzyme Vps4 can promote epidermal growth factor receptor activity through an endocytosis-independent mechanism, a non-endocytic and cell type-dependent mechanism. Protein Vps4 is the only energy-utilizing ESCRT component); malfunction (photoreceptors are largely absent from Vps4 mutant clones in the eye disc, the resulting mutant R8 photoreceptors fail to recruit surrounding cells to differentiate as R1-R7 photoreceptors. Loss of Vps4 disrupts the epidermal growth factor receptor, EGFR, pathway. In imaginal disc cells deficient for enzyme Vps4, EGFR and other receptors accumulate in endosomes, and EGFR target genes are not expressed); physiological function (enzyme vacuolar protein sorting 4, Vps4, interacts with the endosomal sorting complexes required for transport, ESCRT-III, complex to drive the final step of intra-lumenal vesicles formation)
Localisation: membrane; vesicle (intra-lumenal)
Source tissue: eye; ovary (follicle cell)
Variants: E209K (site-directed mutagenesis); construction of Vps4 knockout mutants, loss of Vps4 affects multiple signaling pathways, phenotypes, detailed overview
Subunits: hexamer

Vivona, S.; Cipriano, D.J.; OLeary, S.; Li, Y.H.; Fenn, T.D.; Brunger, A.T. Disassembly of all SNARE complexes by N-ethylmaleimide-sensitive factor (NSF) is initiated by a conserved 1:1 interaction between alpha-soluble NSF attachment protein (SNAP) and SNARE complex (2013), J. Biol. Chem., 288, 24984-24991.
Organisms: Cricetulus griseus
Natural substrates and products: ATP + H2O -> ADP + phosphate; modeling of NSF-mediated disassembly in which the reaction is initiated by a 1:1 interaction between alpha-SNAP and the ternary SNARE complex, followed by NSF binding. Subsequent additional alpha-SNAP binding events may occur as part of a processive disassembly mechanism
Metals and ions: Mg2+ (required)
Activators (+): SNARE complex (SNARE-stimulated ATP hydrolysis, all four SNARE complexes similarly stimulate the steady-state rate of NSF-catalyzed ATP hydrolysis activity, suggesting that the stimulation of ATPase activity is independent of SNARE primary sequence variation and N-terminal domain architecture)
KM: Michaelis-Menten kinetics
Function: metabolism (vesicle trafficking in eukaryotic cells is facilitated by SNARE-mediated membrane fusion. The ATPase N-ethylmaleimide-sensitive factor, NSF, and the adaptor protein soluble NSF attachment protein, alpha-SNAP, disassemble all SNARE complexes formed throughout different pathways); physiological function (vesicle trafficking in eukaryotic cells is facilitated by SNARE-mediated membrane fusion. The ATPase N-ethylmaleimide-sensitive factor, NSF, and the adaptor protein soluble NSF attachment protein, alpha-SNAP, disassemble all SNARE complexes formed throughout different pathways. SNARE-stimulated ATP hydrolysis. Modeling of NSF-mediated disassembly in which the reaction is initiated by a 1:1 interaction between alpha-SNAP and the ternary SNARE complex, followed by NSF binding. Subsequent additional alpha-SNAP binding events may occur as part of a processive disassembly mechanism)
pH optimum: 8 (assay at)
Temperature optimum: 37 °C (assay at)
Cloning: recombinant expression of His6-tagged enzyme NSF in Escherichia coli strain BL21(DE3), coexpression of alpha-SNAP, VAMP2(1-96), syntaxin1A(1-265)-C145S/S249C/K253C, syntaxin1A(191-265)-C145S/S249C/K253C, and SNAP25A
Purification: recombinant His6-tagged enzyme NSF from Escherichia coli strain BL21(DE3) by nickel affinity chromatography

Han, H.; Monroe, N.; Votteler, J.; Shakya, B.; Sundquist, W.I.; Hill, C.P. Binding of substrates to the central pore of the Vps4 ATPase is autoinhibited by the microtubule interacting and trafficking (MIT) domain and activated by MIT interacting motifs (MIMs) (2015), J. Biol. Chem., 290, 13490-13499.
Organisms: Saccharomyces cerevisiae
Natural substrates and products: ATP + H2O -> ADP + phosphate; residues from helix 5 of the Vps2p subunit of ESCRT-III bind to the central pore of an asymmetric Vps4p hexamer in a manner that is dependent upon the presence of flexible nucleotide analogues that can mimic multiple states in the ATP hydrolysis cycle, quantitative binding studies. Vps2p helix 5 peptides bind the Vps4p ATPase cassette. Vps4 substrates are initially recruited by an MIM-MIT interaction that activates the Vps4 central pore to engage substrates and generate force, thereby triggering ESCRT-III disassembly. The Vps4p hexamer binds a single peptide
Metals and ions: Mg2+ (required)
Activators (+): binding of substrates to the central pore of the Vps4 ATPase is activated by microtubule interacting and trafficking interacting motifs (MIMs); Vps2p helix 5 peptide C (stimulates Vps4p ATPase activity and stabilizes the hexamer)
Inhibitors (-): binding of substrates to the central pore of the Vps4 ATPase is autoinhibited by the microtubule interacting and trafficking (MIT) domain, substrate engagement is autoinhibited by the Vps4p-MIT-domain and the inhibition is relieved by binding of either Type 1 or Type 2 MIM elements, which bind the Vps4p MIT domain through different interfaces
Function: evolution (the enzyme Vps4 belongs to the type I AAA ATPases); physiological function (the endosomal sorting complexes required for transport (ESCRT) pathway drives reverse topology membrane fission events within multiple cellular pathways, including cytokinesis, multivesicular body biogenesis, repair of the plasma membrane, nuclear membrane vesicle formation, and HIV budding. The AAA ATPase Vps4 is recruited to membrane necks shortly before fission, where it catalyzes disassembly of the ESCRT-III lattice. Vps4 substrates are initially recruited by an MIM-MIT interaction that activates the Vps4 central pore to engage substrates and generate force, thereby triggering ESCRT-III disassembly. Vps2p helix 5 peptides bind the Vps4p ATPase cassette. Two-step model for disassembly of the ESCRT-III complex by Vps4, overview)
Variants: E233Q (site-directed mutagenesis, an ATPase inactive mutant); E243A (site-directed mutagenesis, a pore loop mutant, displays essentially unchanged oligomerization, introducing E243A point mutation increases the affinity of peptide C binding by 3fold, shows reduced ATPase activity compared to the wild-type); E243A/E247A (site-directed mutagenesis, pore loop mutant, displays essentially unchanged oligomerization, the double mutant binds peptides 4fold (peptide C) or 10fold (peptide B) more tightly than wild-type Vps4p, shows reduced ATPase activity compared to the wild-type); E247A (site-directed mutagenesis, a pore loop mutant, displays essentially unchanged oligomerization, introducing E247A point mutation increases the affinity of peptide C binding by 4fold, shows reduced ATPase activity compared to the wild-type); R241A (site-directed mutagenesis, a pore loop 2 mutant, does not bind peptides with appreciable affinity); R251A (site-directed mutagenesis, a pore loop 2 adjacent mutant, does not bind peptides with appreciable affinity); T240A (site-directed mutagenesis, a pore loop mutant, displays essentially unchanged oligomerization); T240F (site-directed mutagenesis, a pore loop 2 mutant); T240K (site-directed mutagenesis, a pore loop 2 mutant); T240V (site-directed mutagenesis, a pore loop 2 mutant); W206A (site-directed mutagenesis, a pore loop 1 mutant, does not bind peptides with appreciable affinity)
Subunits: hexamer (eukaryotic Vps4 enzymes comprise the N-terminal MIT domain, an about 40-residue linker, a two-domain AAA ATPase cassette, a beta-domain that is inserted within the small domain of the ATPase cassette, and a C-terminal helix that binds against the large ATPase domain. Vps4 functions as a higher-order oligomer)
pH optimum: 7.5 (assay at)
Temperature optimum: 37 °C (assay at)
Cloning: recombinant expression of wild-type and mutant Vps4ps
Purification: recombinant wild-type and mutant Vps4ps

Wang, F.; Yang, Y.; Wang, Z.; Zhou, J.; Fan, B.; Chen, Z. A critical role of Lyst-interacting protein5, a positive regulator of multivesicular body biogenesis, in plant responses to heat and salt stresses (2015), Plant Physiol., 169, 497-511.
Organisms: Arabidopsis thaliana
Natural substrates and products: ATP + H2O -> ADP + phosphate
Metals and ions: Mg2+ (required)
Activators (+): LIP5F388A (a weak SKD1 interactor, complements the lip5 mutant for heat and salt stress tolerance, most likely due to its overexpression driven by the strong CaMV 35S promoter in the transgenic plants); Lyst-interacting protein5 (LIP5, interacts strongly with enzyme SKD1 and stimulates the ATPase activity of the enzyme by 4 to 5fold. LIP5 is a positive regulator of enzyme SKD1 in multivesicular bodies biogenesis and is a critical target of the mitogen-activated protein kinases MPK3 and MPK6 and plays an important role in the plant immune system. Disruption of LIP5 causes compromised tolerance to both heat and salt stresses. When compared with wild-type plants, lip5 mutants accumulate increased levels of ubiquitinated protein aggregates and NaCl under heat and salt stresses, respectively. LIP5 is regulated by phosphorylation, overview. Mutation of MPK phosphorylation sites in LIP5 does not affect its interaction with SKD1 but reduces its stability and, as a result, compromises its ability to complement the basal resistance of the lip5 mutants)
Function: evolution (enzyme SKD1 belongs to the AAA ATPase family); physiological function (enzyme SKD1 is involved in multivesicular bodies biogenesis, the LIP5-regulated multivesicular bodies biogenesis, MVB, pathway also plays a critical role in plant responses to abiotic stresses. The critical role of LIP5 in plant tolerance to abiotic stresses is dependent on its ability to interact with the enzyme SKD1)

Enzyme: EC 3.6.4.6: vesicle-fusing ATPase.
Martin 2006, Names used: N-ethylmaleimide sensitive fusion protein; NSF
Morrell 2005, Names used: NSF
Yamanaka 2004, Names used: p97/VCP/Cdc48p
Steinberg 2004, Names used: N-ethylmaleimide-sensitive factor
Platta 2008, Names used: N-ethylmaleimide sensitive factor; NSF; Pex1p; Pex6p; SEC18p
Beuron 2006, Names used: p97
Jung 2008, Names used: ATP phosphohydrolase; N-ethylmaleimide sensitive-factor; vesicle-fusing ATPase
Zhao 2007, Protein: comt (P46461) [Drosophila melanogaster]
Zhao 2007, Names used: dNSF1 (isoform 1) [Drosophila melanogaster]; dNSF1 (isoform 2) [Drosophila melanogaster]; N-ethylmaleimide sensitive factor [Drosophila melanogaster, Mammalia, Rattus norvegicus, Saccharomyces cerevisiae]; NSF [Drosophila melanogaster, Mammalia, Rattus norvegicus, Saccharomyces cerevisiae]
Liu 2006, Names used: N-ethylmaleimide-sensitive fusion protein [Mus musculus, Rattus norvegicus]; NSF [Mus musculus, Rattus norvegicus]
Oh 2007, Names used: ATP phosphohydrolase; N-ethylmaleimide sensitive-factor; NSF; vesicle-fusing ATPase
Hanley 2007, Names used: N-ethylmaleimide-sensitive fusion protein; NSF
Pye 2006, Names used: Cdc48 [Drosophila melanogaster, Saccharomyces cerevisiae, Arabidopsis thaliana, Archaea, protozoa]; p97 [Drosophila melanogaster, Saccharomyces cerevisiae, Arabidopsis thaliana, Archaea, protozoa]; VCP [Drosophila melanogaster, Saccharomyces cerevisiae, Arabidopsis thaliana, Archaea, protozoa]
Cui 2006b, Names used: N-ethylmaleimide-sensitive factor; N-ethylmaleimide-sensitive fusion protein; NSF
Haas 2007, Names used: SKD1
Briggs 2008, Protein: Vcp (P46462)
Briggs 2008, Names used: peptide p97 (essential chaperone in endoplasmic reticulum-associated degradation and organelle biogenesis, contains two ATPases associated with various cellular activities domains (D1 and D2)); vasolin-containing protein; VCP
Fisher 2008, Names used: p97
Hartmann 2008, Protein: VPS4 (P52917)
Hartmann 2008, Names used: AAA-ATPase; vacuolar protein sorting 4 protein; Vps4p
Yu 2008, Names used: Vps4p (a type I ATPase associated with a variety of cellular activities ATPase)
Inoue 2008, Protein: Vps4b (P46467)
Inoue 2008, Names used: SKD1/VPS4B
Naydenov 2012, Names used: p97
Chang 2012, Names used: N-ethylmaleimide-sensitive factor; NSF
Hill 2012, Names used: membrane deformation AAA ATPase
Monroe 2013, Protein: SSO0909 (Q97ZJ7) [Saccharolobus solfataricus, Saccharolobus solfataricus P2]
Monroe 2013, Names used: AAA ATPase Vps4 [Saccharomyces cerevisiae, Saccharolobus solfataricus]; Sso0909 (locus name) [Saccharolobus solfataricus]; SsoVps4 [Saccharolobus solfataricus]; vacuolar protein sorting 4 [Saccharomyces cerevisiae, Saccharolobus solfataricus]
Legent 2015, Protein: Vps4 (Q9Y162)
Legent 2015, Names used: vacuolar protein sorting 4; Vps4
Vivona 2013, Names used: N-ethylmaleimide-sensitive factor; NSF; NSF ATPase
Han 2015, Protein: VPS4 (P52917)
Han 2015, Names used: AAA ATPase Vps4; Vps4 ATPase; Vps4p
Wang 2015, Protein: SKD1 (Q9ZNT0)
Wang 2015, Names used: SKD1; Suppressor of K+ Transport Growth Defect1